Organism: Salmonella paratyphi A (strain ATCC 9150 / SARB42)

Sub-pathway: L-asparagine from L-aspartate (ammonia route)
Step 1 of 1: Aspartate--ammonia ligase, gene asnA (SPA3716), UniProt Q5PJY0, EC 6.3.1.1
  L-aspartate + NH4(+) + ATP = L-asparagine + AMP + diphosphate + H(+) [RHEA:11372]
  Location: Cytoplasm
  Evidence for the pathway: by sequence model

Pathway: L-asparagine biosynthesis (amino-acid biosynthesis) in Salmonella paratyphi A (strain ATCC 9150 / SARB42).
